# Davunetide (USAN/INN)
KEGG drug D09401

## Properties
* Formula: C36H60N10O12
* Exact mass: 824.4392
* Mol weight: 824.92

## Efficacy
* Neuroprotectant

## Comment
* Treatment of cognitive impairment, Treatment of neurodegeneration

## Cross-references
* CAS: 211439-12-2
* PubChem: 96026081
* ChEBI: 177706
* LigandBox: D09401
